Reaction: D-Gluconic acid sodium salt [side 1] = D-Gluconic acid sodium salt [side 2]
Mass and charge balanced. Transport between compartments.
Compounds:
- D-Gluconic acid sodium salt (MNXM507477; seedM:cpd30646)

The same reaction in each source database:
- ModelSEED: D-Gluconic acid sodium salt [inside] = D-Gluconic acid sodium salt [outside]

Names: TrnRxn_cpd30646

Source identifiers: ModelSEED rxn39222
MetaNetX MNXR182825
